7-cyano-7-deazaguanine biosynthesis in Rhizobium etli (strain CIAT 652)

Class: Purine metabolism

Member: 7-cyano-7-deazaguanine synthase, gene queC (RHECIAT_CH0003984), UniProt B3Q0Y0, EC 6.3.4.20
  7-carboxy-7-carbaguanine + NH4(+) + 2 ATP => 7-cyano-7-carbaguanine + 2 AMP + 2 diphosphate + 2 H(+) [RHEA:27982]
  7-carboxy-7-carbaguanine + ATP + H(+) => 7-carboxyadenylyl-7-carbaguanine + diphosphate [RHEA:85175]
  7-carboxyadenylyl-7-carbaguanine + NH4(+) => 7-amido-7-carbaguanine + AMP + 2 H(+) [RHEA:85179]
  7-amido-7-carbaguanine + ATP => 7-iminomethyladenylyl-7-carbaguanine + diphosphate [RHEA:85183]
  7-iminomethyladenylyl-7-carbaguanine => 7-cyano-7-carbaguanine + AMP + H(+) [RHEA:85187]
  Cofactors: Zn(2+)
  Evidence for the pathway: by sequence model
